zbtb16a (ZFIN:ZDB-GENE-030131-1989)
Organism: Danio rerio
Type: Gene Ontology causal activity model

Annotated activities:
- zbtb16a acts causally upstream of or within positive regulation of type I interferon production [direct assay: PMID 26719025]
- zbtb16a acts causally upstream of or within regulation of neurogenesis [genetic interaction: PMID 20080956]
Other statements:
- zbtb16a (located in nucleus) [direct assay: PMID 26719025]